TMEM258: pathway-derived functional interactions
Reactome functional interaction network. Organism: Homo sapiens.

TMEM258 is functionally linked, without direction, to [same complex] DAD1, DDOST, MAGT1, OST4, OSTC, RPN1, RPN2, STT3A, STT3B, TUSC3.